Organism: Homo sapiens
Source: UniProt location, location

Members (119):
ABCA1, ABCA3, ABCB11, ABCB6, ANKRD50, APOE, APPL1, ARAP1, ARFGEF2, ARRDC3, ASTN1, ATP13A2, BACE1, BACE2, BECN1, BIN1, BIRC6, C9orf72, CCDC120, CCDC22, CD300LG, CD63, CD74, CDH1, CDK2, CDKN1B, CHMP1B, CHMP3, CLEC18A, CLEC18B, CLEC18C, CPNE6, CRHR1, CTSE, CUBN, DCSTAMP, DNM2, ECPAS, EGFR, EHBP1, EHBP1L1, ENTR1, FGFR4, FLOT1, FLOT2, FLT1, FOLR1, FYCO1, GAPVD1, GFRA1
GIMAP5, GOLPH3, GP2, GPC1, GRAP2, GRB2, HGS, HMGB1, ITSN1, LAPTM4B, LPAR1, LRAT, LRRK2, MIB2, MVB12A, MVB12B, MYO6, NDFIP2, NEDD4L, NSG1, NSG2, OCIAD1, OCIAD2, OCRL, OPRM1, PCSK9, PDCD6, PI4K2A, PKN1, PMEL, PRKCI, PRKCZ, PTPN23, PTPRN, RAB11FIP4, RAB35, RASSF9, RD3, RFTN1, RNF112, S1PR1, SLA, SLC9A8, SNX11, SNX5, SORL1, STMN2, TBC1D12, TLR7, TMEM184A
TMEM9, TNFAIP1, TNK2, TOLLIP, TRAF3, TRAK1, UBAP1, UNC93B1, USP6, VMA22, VPS11, VPS26C, VPS35, VPS35L, VPS36, WDFY2, WIPI1, ZFYVE21, ZNRF1

Category: Endosome